L-proline biosynthesis in Pseudomonas syringae pv. syringae (strain B728a)

Class: Amino-acid biosynthesis

Sub-pathway: L-glutamate 5-semialdehyde from L-glutamate
Step 1 of 2: Glutamate 5-kinase, gene proB (Psyr_0704), UniProt Q4ZYK0, EC 2.7.2.11
  L-glutamate + ATP = L-glutamyl 5-phosphate + ADP [RHEA:14877]
  Location: Cytoplasm
  Function: Catalyzes the transfer of a phosphate group to glutamate to form L-glutamate 5-phosphate.
  Evidence for the pathway: by sequence model
Step 2 of 2: Gamma-glutamyl phosphate reductase, gene proA (Psyr_4369), UniProt Q4ZN73, EC 1.2.1.41
  L-glutamate 5-semialdehyde + phosphate + NADP(+) = L-glutamyl 5-phosphate + NADPH + H(+) [RHEA:19541]
  Location: Cytoplasm
  Evidence for the pathway: by sequence model
